UDP-3-acetamido-2-amino-2,3-dideoxy-alpha-D-glucuronate (cpd46408) in ModelSEED biochemistry

formula C17H24N4O17P2, charge -2, mass 618.341; SMILES CC(=O)N[C@@H]1[C@@H]([NH3+])[C@@H](OP(=O)([O-])OP(=O)([O-])OC[C@H]2O[C@@H](n3ccc(=O)[nH]c3=O)[C@H](O)[C@@H]2O)O[C@H](C(=O)[O-])[C@H]1O; InChIKey GDXVZUNCDIUJPN-HHKCBAECSA-L

Synonyms: UDP-3-acetamido-2-amino-2,3-dideoxy-alpha-D-glucuronic acid; UDP-GlcN(3NAc)A

MetaCyc CPD-24131

Formed in:
- H2O + UDP-2,3-diacetamido-2,3-dideoxy-alpha-D-glucuronate <=> Acetate + UDP-3-acetamido-2-amino-2,3-dideoxy-alpha-D-glucuronate (rxn59847)
Consumed in:
- Glycine + UDP-3-acetamido-2-amino-2,3-dideoxy-alpha-D-glucuronate <=> H2O + UDP-3-acetamido-2-(glycyl)amino-2,3-dideoxy-alpha-D-glucuronate (rxn58421)
- L-Serine + UDP-3-acetamido-2-amino-2,3-dideoxy-alpha-D-glucuronate <=> H2O + UDP-3-acetamido-2-(seryl)amino-2,3-dideoxy-alpha-D-glucuronate (rxn60618)